Hydroxychlorobactene glucoside (cpd14643) in ModelSEED biochemistry

formula C46H64O6, charge 0, mass 712.0; SMILES CC(/C=C/C=C(C)/C=C/C=C(\C)CCCC(C)(C)O[C@@H]1O[C@H](CO)[C@@H](O)[C@H](O)[C@H]1O)=C\C=C\C=C(C)\C=C\C=C(C)\C=C\c1c(C)ccc(C)c1C; InChIKey GYOAOIUWKMSJGW-SAGFKILGSA-N

KEGG C15914; MetaCyc CPD-20628

Formed in:
- Hydroxychlorobactene => Hydroxychlorobactene glucoside (rxn07375)
- UDP-glucose + Hydroxychlorobactene <=> UDP + H+ + Hydroxychlorobactene glucoside (rxn45011, EC 2.4.1.M32)
Consumed in:
- Hydroxychlorobactene glucoside <=> Hydroxychlorobactene glucoside ester (rxn07376)
- Lauroyl-CoA + Hydroxychlorobactene glucoside <=> CoA + hydroxychlorobactene glucoside laurate (rxn45071, EC 2.3.1.M48)